MNXR202305: reaction in the MetaNetX namespace

Reaction: plasmodiophorol A (MNXM1130461) = (13S)-hydroperoxy-(9Z,11E,15Z)-octadecatrienoate (MNXM732341)
Mass and charge balanced.

The same reaction in each source database:
- Rhea 75603: (13S)-hydroperoxy-(9Z,11E,15Z)-octadecatrienoate = plasmodiophorol A
